Pathway: peptidoglycan biosynthesis
Organism: Klebsiella variicola (strain 342) (Klebsiella pneumoniae)

Class: Cell wall biogenesis

Member: Phospho-N-acetylmuramoyl-pentapeptide-transferase, gene mraY (KPK_4650), UniProt B5Y1V0, EC 2.7.8.13
  UDP-N-acetyl-alpha-D-muramoyl-L-alanyl-gamma-D-glutamyl-meso-2,6-diaminopimeloyl-D-alanyl-D-alanine + di-trans,octa-cis-undecaprenyl phosphate = di-trans,octa-cis-undecaprenyl diphospho-N-acetyl-alpha-D-muramoyl-L-alanyl-D-glutamyl-meso-2,6-diaminopimeloyl-D-alanyl-D-alanine + UMP [RHEA:28386]
  Cofactors: Mg(2+)
  Location: Cell inner membrane; Multi-pass membrane protein
  Evidence for the pathway: by sequence model
Member: UDP-N-acetylglucosamine 1-carboxyvinyltransferase, gene murA (KPK_0522), UniProt B5XSV2, EC 2.5.1.7
  phosphoenolpyruvate + UDP-N-acetyl-alpha-D-glucosamine = UDP-N-acetyl-3-O-(1-carboxyvinyl)-alpha-D-glucosamine + phosphate [RHEA:18681]
  Location: Cytoplasm
  Evidence for the pathway: by sequence model
Member: UDP-N-acetylmuramate--L-alanine ligase, gene murC (KPK_4646), UniProt B5Y1U6, EC 6.3.2.8
  UDP-N-acetyl-alpha-D-muramate + L-alanine + ATP = UDP-N-acetyl-alpha-D-muramoyl-L-alanine + ADP + phosphate + H(+) [RHEA:23372]
  Location: Cytoplasm
  Evidence for the pathway: by sequence model
Member: UDP-N-acetylglucosamine--N-acetylmuramyl-(pentapeptide) pyrophosphoryl-undecaprenol N-acetylglucosamine transferase, gene murG (KPK_4647), UniProt B5Y1U7, EC 2.4.1.227
  di-trans,octa-cis-undecaprenyl diphospho-N-acetyl-alpha-D-muramoyl-L-alanyl-D-glutamyl-meso-2,6-diaminopimeloyl-D-alanyl-D-alanine + UDP-N-acetyl-alpha-D-glucosamine = di-trans,octa-cis-undecaprenyl diphospho-[N-acetyl-alpha-D-glucosaminyl-(1->4)]-N-acetyl-alpha-D-muramoyl-L-alanyl-D-glutamyl-meso-2,6-diaminopimeloyl-D-alanyl-D-alanine + UDP + H(+) [RHEA:31227]
  Location: Cell inner membrane; Peripheral membrane protein; Cytoplasmic side
  Function: Cell wall formation. Catalyzes the transfer of a GlcNAc subunit on undecaprenyl-pyrophosphoryl-MurNAc-pentapeptide (lipid intermediate I) to form undecaprenyl-pyrophosphoryl-MurNAc-(pentapeptide)GlcNAc (lipid intermediate II).
  Evidence for the pathway: by sequence model
Member: Glutamate racemase, gene murI (KPK_5425), UniProt B5XZ09, EC 5.1.1.3
  L-glutamate = D-glutamate [RHEA:12813]
  Evidence for the pathway: by sequence model
